Listeria monocytogenes 10403S: enzymatic reactions outside pathways, EC 5.1

Source: 10403s_RastCyc

Reactions:
- an N-acyl-D-glucosamine 6-phosphate <=> an N-acyl-α-D-mannosamine 6-phosphate (EC 5.1.3.9; 5.1.3.9-RXN)
   enzyme: N-acetylmannosamine-6-phosphate 2-epimerase (EC 5.1.3.9), encoded by LMRG_01896
- α-L-rhamnose <=> β-L-rhamnose (EC 5.1.3; RXN0-5306)
   enzyme: L-rhamnose mutarotase, encoded by LMRG_02417
